Pathway figure: Proposed WhiE PKS biosynthetic pathway from genetic recombination studies (, , )
Paper: INSIGHT INTO THE MOLECULAR BASIS OF AROMATIC POLYKETIDE CYCLIZATION: CRYSTAL STRUCTURE AND IN VITRO CHARACTERIZATION OF WHIE-ORFVI. Ming-Yue Lee, et al. Biochemistry. ;51(14):3079-3091. PMC3339804, F1

Caption: Proposed WhiE PKS biosynthetic pathway from genetic recombination studies (, , ). (A) Cartoon representation of the whiE gene cluster with each open-reading frame (ORF) annotated with the putative or proposed function. (B) Proposed WhiE PKS biosynthetic pathway from genetic recombination studies showing the products in the presence of absence of WhiE ARO/CYC. In the presence of WhiE ARO/CYC there was exclusive production of a 24-carbon polyketide product with C9-C14, C7-C16 cyclizations (TW95a (1) and TW95b (2)). When WhiE ARO/CYC is absent there are many shunt products with varying carbon lengths and cyclization patterns.
